Organism: Candida albicans SC5314
Specific function: Plasma membrane multidrug efflux pump that confers resistance to numerous chemicals including azoles such as fluconazole, voriconazole, and benztriazoles, as well as to benomyl, cycloheximide, methotrexate, 4-nitroquinoline-N-oxide, sulfometuron methyl, cerulenin, and brefeldin A.
Domains: MFS_1 (PF07690)

Associated metabolites:
Cycloheximide

Gene Ontology:
Biological process: xenobiotic detoxification by transmembrane export across the plasma membrane; fluconazole transport; response to cycloheximide; cellular response to oxidative stress; response to drug; cellular response to drug; response to antibiotic
Cellular component: integral to plasma membrane; integral to membrane
Molecular function: xenobiotic transporter activity; fluconazole transmembrane transporter activity

References:
PMID 15123810, PMID 17419877, PMID 24025428

Protein: Multidrug resistance protein 1 (gene MDR1, UniProt Q5ABU7, HMDBP12164); also called Benomyl resistance protein 1